MFN1 (Homo sapiens): relations recorded in PhosphoSitePlus

MFN1 has its phosphorylation controlled by PRKCB [PMID 30659190].